Receptor: SLC28A3
Organism: Homo sapiens
Protein name: Solute carrier family 28 member 3

Ligands in cell-cell communication lists:
Adenine: listed by MEBOCOST; metabolite transporter; PMID 33972798